Relations of Homo sapiens SNORD96B in Comparative Toxicogenomics Database, through Pathway Commons

SNORD96B is affected by aflatoxin B1 [PMID 27153756]; versicolorin A [PMID 32106047].